1,4-dihydroxy-6-naphthoate + all-trans-octaprenyl diphosphate + H(+) = 2-demethylmenaquinol-8 + CO2 + diphosphate
Rhea reaction RHEA:33091

Participants:
- 1,4-dihydroxy-6-naphthoate: CHEBI:64254; formula C11H7O4, charge -1; SMILES O=C([O-])c1ccc2c(O)ccc(O)c2c1
- all-trans-octaprenyl diphosphate [all-trans-octaprenyl diphosphate(3−)]: CHEBI:57711; formula C40H65O7P2, charge -3; SMILES CC(C)=CCC/C(C)=C/CC/C(C)=C/CC/C(C)=C/CC/C(C)=C/CC/C(C)=C/CC/C(C)=C/CC/C(C)=C/COP(=O)([O-])OP(=O)([O-])[O-]
- H(+) [hydron]: CHEBI:15378; formula H, charge 1; SMILES [H+]
- 2-demethylmenaquinol-8: CHEBI:61873; formula C50H72O2, charge 0; SMILES CC(C)=CCC/C(C)=C/CC/C(C)=C/CC/C(C)=C/CC/C(C)=C/CC/C(C)=C/CC/C(C)=C/CC/C(C)=C/Cc1cc(O)c2ccccc2c1O
- CO2 [carbon dioxide]: CHEBI:16526; formula CO2, charge 0; SMILES O=C=O
- diphosphate [diphosphate(3−)]: CHEBI:33019; formula HO7P2, charge -3; SMILES O=P([O-])([O-])OP(=O)([O-])O
Reaction SMILES (left to right): O=C([O-])C1=CC2=C(C=C1)C(O)=CC=C2O.CC(C)=CCC/C(C)=C/CC/C(C)=C/CC/C(C)=C/CC/C(C)=C/CC/C(C)=C/CC/C(C)=C/CC/C(C)=C/COP(=O)([O-])OP(=O)([O-])[O-].[H+]>>CC(C)=CCC/C(C)=C/CC/C(C)=C/CC/C(C)=C/CC/C(C)=C/CC/C(C)=C/CC/C(C)=C/CC/C(C)=C/CC1=C(\O)C2=C(C=CC=C2)/C(O)=C\1.O=C=O.O=P([O-])([O-])OP(=O)([O-])O
Status: approved, chemically balanced.
Cross-references: MetaCyc RXN-10623

Literature: PMID:18801996, PMID:21489995, PMID:21098241
